CHRM3 (cholinergic receptor, muscarinic 3)
Signalling relations curated in SPIKE. Organism: Homo sapiens.

- Member of: Rhodopsin-alpha (family)
- Interacts with: PPP1R9B [PMID 17464283]